Automatic matches of the figure's words to Homo sapiens gene names (unchecked): RAC1, STAT3, NOBOX, GDF9, BMP15, JAG1, NOTCH2, MTOR
Automatic matches of the figure's words to Mus musculus gene names (unchecked): Rac1, Stat3, Nobox, Gdf9, Bmp15, Jag1, Notch2, Mtor

Caption: STAT3 is enriched on the promoters of Jagged1, GDF9, BMP15 and Nobox and activates their transcription. Up-regulated transcriptional factor Nobox further enhances the transcription of Jagged1, GDF9 and BMP15. GDF9 and BMP15 bind to the receptor in pregranulosa cells to activate mTORC1, which then facilitates Notch2 translation. Jagged1 binds to Notch2 to activate Notch signaling pathway. Activated Notch2 promotes germline cell cysts breakdown and primordial follicle formation.
Paper: Rac1 modulates the formation of primordial follicles by facilitating STAT3-directed Jagged1, GDF9 and BMP15 transcription in mice. Lihua Zhao, et al. Sci Rep. 2016;6:23972. PMC4822123, F8
Pathway figure: Rac1 modulates the formation of primordial follicles by facilitating STAT3-directed Jagged1, GDF9 and BMP15 transcription in mice
